Reaction: PMF [side 1] + TPEP [side 1] = PMF [side 2] + TPEP [side 2]
Mass and charge balanced. Transport between compartments.
Compounds:
- PMF (MNXM01; mnx:PMF), H, charge 1, SMILES [H+]
- TPEP (MNXM13051; seedM:cpd11646)

The same reaction in each source database:
- ModelSEED: H+ [outside] + TPEP [outside] = H+ [inside] + TPEP [inside]

Names: di-/tripeptide transporter (hydrophilic and charged peptides); rll_126

Source identifiers: ModelSEED rxn11230
MetaNetX MNXR136571
